COL1A1 (collagen, type I, alpha 1)
Signalling relations curated in SPIKE. Organism: Homo sapiens.

- Member of: Collagen I (alpha 1, alpha 1, alpha 2) (complex)
- Upstream: MIR29C inhibits (-) COL1A1 [Sengupta 2008, PMID 18390668]
- Upstream: MYB activates (+) COL1A1 by transcription regulation [Piccinini 1999, PMID 9989795]
- Upstream: SP1 activates (+) COL1A1 by transcription regulation [Sysa 2009, PMID 19558215]
- Interacts with: MMP9 (IP) [PMID 16189514]; MMP2 (IP) [PMID 16189514]; TGFBI (IP) [PMID 16189514]; CD93 (IP) [PMID 16189514]; SPARC (IP) [PMID 16189514]; ITGA5 (IP) [PMID 16189514]; MATN2 (IP) [PMID 16713569]; COCH [PMID 19013156]; DCN (IP) [PMID 16189514]; BGN (IP) [PMID 16189514]; PRELP (IP) [PMID 16189514]; FGF7 (IP) [PMID 16189514]; PDGFB (IP) [PMID 16189514]; P4HB (IP) [PMID 16189514]; TMPRSS6 (IP) [PMID 16189514]; CD44 (IP) [PMID 16189514]